MNXR159616: Delta-6` desaturase (20:5(5Z,8Z,11Z,14Z,17Z)/16:3(6Z,9Z,12Z))(MGDG sn-2)

Reaction: 1,2-Diacyl-3-O-galactosyl-sn-glycerol(20:5(5Z,8Z,11Z,14Z,17Z)/16:2(9Z,12Z)) (MNXM1093379) + 2 a reduced ferredoxin [iron-sulfur] cluster (MNXM169) + O2 (MNXM735438) = 1,2-Diacyl-3-O-galactosyl-sn-glycerol(20:5(5Z,8Z,11Z,14Z,17Z)/16:3(6Z,9Z,12Z)) (MNXM1093380) + 2 an oxidized ferredoxin [iron-sulfur] cluster (MNXM178) + 2 H2O (WATER)
Not balanced or not checked.
Compounds:
- 1,2-Diacyl-3-O-galactosyl-sn-glycerol(20:5(5Z,8Z,11Z,14Z,17Z)/16:2(9Z,12Z)) (MNXM1093379; biggM:mgdg205n3162n4)
- a reduced ferredoxin [iron-sulfur] cluster (MNXM169; metacycM:Reduced-ferredoxins), Fe2S2*8, charge 1, SMILES [*][*][Fe+2]1([*][*])[S-2][Fe+3]([*][*])([*][*])[S-2]1
- O2 (MNXM735438; chebi:15379), O2, charge 0, SMILES O=O
- 1,2-Diacyl-3-O-galactosyl-sn-glycerol(20:5(5Z,8Z,11Z,14Z,17Z)/16:3(6Z,9Z,12Z)) (MNXM1093380; biggM:mgdg205n3163n4)
- an oxidized ferredoxin [iron-sulfur] cluster (MNXM178; metacycM:Oxidized-ferredoxins), Fe2S2*8, charge 2, SMILES [*][*][Fe+3]1([*][*])[S-2][Fe+3]([*][*])([*][*])[S-2]1
- H2O (WATER; mnx:WATER), H2O, charge 0, SMILES [H]O[H]

The same reaction in each source database:
- BiGG MGDGD6DS_EPA_HDTE_sn2_h (Delta-6` desaturase (20:5(5Z,8Z,11Z,14Z,17Z)/16:3(6Z,9Z,12Z))(MGDG sn-2)): 2 Oxidized ferredoxin + 2 H2O H2O + 1,2-Diacyl-3-O-galactosyl-sn-glycerol(20:5(5Z,8Z,11Z,14Z,17Z)/16:3(6Z,9Z,12Z)) = 2 Reduced ferredoxin + 2 H+ + O2 O2 + 1,2-Diacyl-3-O-galactosyl-sn-glycerol(20:5(5Z,8Z,11Z,14Z,17Z)/16:2(9Z,12Z))
